RHEA:15045: dihydrolipoyl dehydrogenase

Enzyme classification: EC 1.8.1.4, dihydrolipoyl dehydrogenase
Equation: N(6)-[(R)-dihydrolipoyl]-L-lysyl-[protein] + NAD(+) = N(6)-[(R)-lipoyl]-L-lysyl-[protein] + NADH + H(+)
Left side:
- N(6)-[(R)-dihydrolipoyl]-L-lysyl-[protein]: GENERIC:10475; reactive part N(6)-[(R)-dihydrolipoyl]-L-lysine residue (CHEBI:83100)
- NAD(+) [NAD(1−)]: CHEBI:57540; formula C21H26N7O14P2, charge -1; SMILES NC(=O)c1ccc[n+]([C@@H]2O[C@H](COP(=O)([O-])OP(=O)([O-])OC[C@H]3O[C@@H](n4cnc5c(N)ncnc54)[C@H](O)[C@@H]3O)[C@@H](O)[C@H]2O)c1
Right side:
- N(6)-[(R)-lipoyl]-L-lysyl-[protein]: GENERIC:10474; reactive part N(6)-[(R)-lipoyl]-L-lysine residue (CHEBI:83099)
- NADH [NADH(2−)]: CHEBI:57945; formula C21H27N7O14P2, charge -2; SMILES NC(=O)C1=CN([C@@H]2O[C@H](COP(=O)([O-])OP(=O)([O-])OC[C@H]3O[C@@H](n4cnc5c(N)ncnc54)[C@H](O)[C@@H]3O)[C@@H](O)[C@H]2O)C=CC1
- H(+) [hydron]: CHEBI:15378; formula H, charge 1; SMILES [H+]
Reaction SMILES (left to right): *N[C@@H](CCCCNC(=O)CCCC[C@@H](S)CCS)C(*)=O.NC(=O)C1=CC=C[N+]([C@@H]2O[C@H](COP(=O)([O-])OP(=O)([O-])OC[C@H]3O[C@@H](N4C=NC5=C4N=CN=C5N)[C@H](O)[C@@H]3O)[C@@H](O)[C@H]2O)=C1>>*N[C@@H](CCCCNC(=O)CCCC[C@@H]1CCSS1)C(*)=O.NC(=O)C1=CN([C@@H]2O[C@H](COP(=O)([O-])OP(=O)([O-])OC[C@H]3O[C@@H](N4C=NC5=C4N=CN=C5N)[C@H](O)[C@@H]3O)[C@@H](O)[C@H]2O)C=CC1.[H+]
Status: approved, chemically balanced.
Gene Ontology function: GO:0004148 dihydrolipoyl dehydrogenase (NADH) activity
Cross-references: EcoCyc 1.8.1.4-RXN; MetaCyc 1.8.1.4-RXN; EcoCyc RXN-7716; MetaCyc RXN-7716; EcoCyc RXN0-1132; MetaCyc RXN0-1132; KEGG R03815; KEGG R07618; KEGG R08550; MetaCyc RXN-7719; EcoCyc RXN-8629; MetaCyc RXN-8629
Comment: RHEA:15045 part of RHEA:27786 RHEA:15045 part of RHEA:30795 RHEA:15045 part of RHEA:86299

Enzymes curated in Swiss-Prot (78 proteins, 68 organisms):
- Arabidopsis thaliana (Mouse-ear cress): LPD1, Dihydrolipoyl dehydrogenase 1, chloroplastic (A8MS68); LPD2, Dihydrolipoyl dehydrogenase 2, chloroplastic (F4JLP5); LPD2, Dihydrolipoyl dehydrogenase 2, mitochondrial (Q9M5K2; experimental; PMID:11598235); LPD1, Dihydrolipoyl dehydrogenase 1, mitochondrial (Q9M5K3)
- Corynebacterium glutamicum (strain ATCC 13032 / DSM 20300 / JCM 1318 / BCRC 11384 / CCUG 27702 / LMG 3730 / NBRC 12168 / NCIMB 10025 / NRRL B-2784 / 534): lpd, Dihydrolipoyl dehydrogenase (Q8NTE1; experimental; PMID:11495999)
- Homo sapiens (Human): DLD, Dihydrolipoyl dehydrogenase, mitochondrial (P09622; physiological direction left-to-right; experimental; PMID:15712224, PMID:16442803, PMID:16770810, PMID:17404228, PMID:20160912, PMID:20385101)
- Hymenolepis diminuta (Rat tapeworm): Dihydrolipoyl dehydrogenase (P80647; experimental; PMID:9030666)
- Mesocricetus auratus (Golden hamster): DLD, Dihydrolipoyl dehydrogenase, mitochondrial (Q811C4; physiological direction left-to-right; experimental; PMID:15888450)
- Mycobacterium tuberculosis (strain ATCC 25618 / H37Rv): lpdC, Dihydrolipoyl dehydrogenase (P9WHH9; experimental; PMID:11560483)
- Saccharomyces cerevisiae (strain ATCC 204508 / S288c) (Baker's yeast): LPD1, Dihydrolipoyl dehydrogenase, mitochondrial (P09624; experimental; PMID:2821168)
- Acholeplasma laidlawii: pdhD, Dihydrolipoyl dehydrogenase (P35484)
- Azotobacter vinelandii: Dihydrolipoyl dehydrogenase (P18925)
- Bacillus subtilis (strain 168): acoL, Dihydrolipoyl dehydrogenase (O34324); pdhD, Dihydrolipoyl dehydrogenase (P21880); bfmBC, Dihydrolipoyl dehydrogenase (P54533; by similarity)
- Bos taurus (Bovine): DLD, Dihydrolipoyl dehydrogenase, mitochondrial (F1N206; physiological direction left-to-right; by similarity)
- Buchnera aphidicola subsp. Acyrthosiphon pisum (strain APS) (Acyrthosiphon pisum symbiotic bacterium): lpdA, Dihydrolipoyl dehydrogenase (P57303)
- Buchnera aphidicola subsp. Baizongia pistaciae (strain Bp): lpdA, Dihydrolipoyl dehydrogenase (Q89AQ8)
- Buchnera aphidicola subsp. Schizaphis graminum (strain Sg): lpdA, Dihydrolipoyl dehydrogenase (Q8K9T7)
- Caenorhabditis elegans: dld-1, Dihydrolipoyl dehydrogenase, mitochondrial (O17953)
- Canis lupus familiaris (Dog) (Canis familiaris): DLD, Dihydrolipoyl dehydrogenase, mitochondrial (P49819; physiological direction left-to-right; by similarity)
- Chlamydia muridarum (strain MoPn / Nigg): lpdA, Dihydrolipoyl dehydrogenase (Q9PJI3)
- Chlamydia pneumoniae (Chlamydophila pneumoniae): lpdA, Dihydrolipoyl dehydrogenase (Q9Z773)
- Chlamydia trachomatis serovar D (strain ATCC VR-885 / DSM 19411 / UW-3/Cx): lpdA, Dihydrolipoyl dehydrogenase (O84561)
- Chlorobaculum parvum (strain DSM 263 / NCIMB 8327) (Chlorobium vibrioforme subsp. thiosulfatophilum): lpd, Dihydrolipoyl dehydrogenase (O50311)
- Chlorobaculum tepidum (strain ATCC 49652 / DSM 12025 / NBRC 103806 / TLS) (Chlorobium tepidum): lpd, Dihydrolipoyl dehydrogenase (Q8KCW2)
- Cricetulus griseus (Chinese hamster) (Cricetulus barabensis griseus): DLD, Dihydrolipoyl dehydrogenase, mitochondrial (Q8CIZ7; physiological direction left-to-right; by similarity)
- Cupriavidus necator (strain ATCC 17699 / DSM 428 / KCTC 22496 / NCIMB 10442 / H16 / Stanier 337) (Ralstonia eutropha): odhL, Dihydrolipoyl dehydrogenase (P52992)
- Dictyostelium discoideum (Social amoeba): lpd, Dihydrolipoyl dehydrogenase, mitochondrial (Q54EW8)
- Escherichia coli (strain K12): lpdA, Dihydrolipoyl dehydrogenase (P0A9P0)
- Escherichia coli O157:H7: lpdA, Dihydrolipoyl dehydrogenase (P0A9P2)
- Escherichia coli O6:H1 (strain CFT073 / ATCC 700928 / UPEC): lpdA, Dihydrolipoyl dehydrogenase (P0A9P1)
- Geobacillus stearothermophilus (Bacillus stearothermophilus): pdhD, Dihydrolipoyl dehydrogenase (P11959)
- Haemophilus influenzae (strain ATCC 51907 / DSM 11121 / KW20 / Rd): lpdA, Dihydrolipoyl dehydrogenase (P43784)
- Haloarcula marismortui (strain ATCC 43049 / DSM 3752 / JCM 8966 / VKM B-1809) (Halobacterium marismortui): lpdA3, Dihydrolipoyl dehydrogenase 3 (Q5UWH2); lpdA2, Dihydrolipoyl dehydrogenase 2 (Q5UYG6)
- Halobacterium salinarum (strain ATCC 700922 / JCM 11081 / NRC-1) (Halobacterium halobium): lpdA, Dihydrolipoyl dehydrogenase (Q9HN74)
- Haloferax volcanii (strain ATCC 29605 / DSM 3757 / JCM 8879 / NBRC 14742 / NCIMB 2012 / VKM B-1768 / DS2) (Halobacterium volcanii): lpdA, Dihydrolipoyl dehydrogenase (Q04829)
- Macaca fascicularis (Crab-eating macaque) (Cynomolgus monkey): DLD, Dihydrolipoyl dehydrogenase, mitochondrial (Q60HG3; physiological direction left-to-right; by similarity)
- Manduca sexta (Tobacco hawkmoth) (Tobacco hornworm): Dihydrolipoyl dehydrogenase (O18480)
- Mus musculus (Mouse): Dld, Dihydrolipoyl dehydrogenase, mitochondrial (O08749; physiological direction left-to-right; by similarity)
- Mycobacterium bovis (strain ATCC BAA-935 / AF2122/97): lpd, Dihydrolipoyl dehydrogenase (P66005)
- Mycobacterium leprae (strain TN): lpd, Dihydrolipoyl dehydrogenase (Q50068)
- Mycobacterium tuberculosis (strain CDC 1551 / Oshkosh): lpdC, Dihydrolipoyl dehydrogenase (P9WHH8)
- Mycoplasmoides genitalium (strain ATCC 33530 / DSM 19775 / NCTC 10195 / G37) (Mycoplasma genitalium): pdhD, Dihydrolipoyl dehydrogenase (P47513)
- Mycoplasmoides pneumoniae (strain ATCC 29342 / M129 / Subtype 1) (Mycoplasma pneumoniae): pdhD, Dihydrolipoyl dehydrogenase (P75393)
- Pisum sativum (Garden pea) (Lathyrus oleraceus): LPD, Dihydrolipoyl dehydrogenase, mitochondrial (P31023)
- Pongo abelii (Sumatran orangutan) (Pongo pygmaeus abelii): DLD, Dihydrolipoyl dehydrogenase, mitochondrial (Q5R4B1; physiological direction left-to-right; by similarity)
- Populus euphratica (Euphrates poplar): Dihydrolipoyl dehydrogenase (P84545; by similarity)
- Pseudomonas aeruginosa (strain ATCC 15692 / DSM 22644 / CIP 104116 / JCM 14847 / LMG 12228 / 1C / PRS 101 / PAO1): lpd3, Dihydrolipoyl dehydrogenase 3 (Q9HUY1); lpdV, Dihydrolipoyl dehydrogenase (Q9I1L9; by similarity); lpdG, Dihydrolipoyl dehydrogenase (Q9I3D1)
- Pseudomonas fluorescens: lpd, Dihydrolipoyl dehydrogenase (P14218)
- Pseudomonas putida (Arthrobacter siderocapsulatus): lpdV, Dihydrolipoyl dehydrogenase (P09063; by similarity); lpd3, Dihydrolipoyl dehydrogenase 3 (P31046); lpdG, Dihydrolipoyl dehydrogenase (P31052)
- Rattus norvegicus (Rat): Dld, Dihydrolipoyl dehydrogenase, mitochondrial (Q6P6R2; physiological direction left-to-right; by similarity)
- Rhizobium etli (strain ATCC 51251 / DSM 11541 / JCM 21823 / NBRC 15573 / CFN 42): lpdA, Dihydrolipoyl dehydrogenase (O05940)
- Rhodobacter capsulatus (Rhodopseudomonas capsulata): lpd, Dihydrolipoyl dehydrogenase (P95596)
- Schizosaccharomyces pombe (strain 972 / ATCC 24843) (Fission yeast): dld1, Dihydrolipoyl dehydrogenase, mitochondrial (O00087)
- Shigella flexneri: lpdA, Dihydrolipoyl dehydrogenase (P0A9P3)
- Solanum tuberosum (Potato): Dihydrolipoyl dehydrogenase (P80503)
- Staphylococcus aureus: pdhD, Dihydrolipoyl dehydrogenase (P0A0E8)
- Staphylococcus aureus (strain COL): pdhD, Dihydrolipoyl dehydrogenase (Q5HGY8)
- Staphylococcus aureus (strain MRSA252): pdhD, Dihydrolipoyl dehydrogenase (Q6GHY9)
- Staphylococcus aureus (strain MSSA476): pdhD, Dihydrolipoyl dehydrogenase (Q6GAB8)
- Staphylococcus aureus (strain MW2): pdhD, Dihydrolipoyl dehydrogenase (P0A0E7)
- Staphylococcus aureus (strain Mu50 / ATCC 700699): pdhD, Dihydrolipoyl dehydrogenase (P0A0E6)
- Staphylococcus aureus (strain N315): pdhD, Dihydrolipoyl dehydrogenase (P99084)
- Sus scrofa (Pig): DLD, Dihydrolipoyl dehydrogenase, mitochondrial (P09623; physiological direction left-to-right; by similarity)
- Synechocystis sp. (strain ATCC 27184 / PCC 6803 / Kazusa): lpdA, Dihydrolipoyl dehydrogenase (P72740)
- Thermochaetoides thermophila (strain DSM 1495 / CBS 144.50 / DAOM 24625 / IMI 039719) (Chaetomium thermophilum): CTHT_0048590, Dihydrolipoamide dehydrogenase (G0SB20; physiological direction left-to-right; by similarity)
- Thermus scotoductus (strain ATCC 700910 / SA-01): lpd, Dihydrolipoyl dehydrogenase (P85207; by similarity)
- Trypanosoma brucei brucei: Dihydrolipoyl dehydrogenase (Q04933)
- Trypanosoma cruzi: LPD, Dihydrolipoyl dehydrogenase (P90597)
- Vibrio cholerae serotype O1 (strain ATCC 39315 / El Tor Inaba N16961): lpd, Dihydrolipoyl dehydrogenase (Q9KPF6)
- Vibrio parahaemolyticus serotype O3:K6 (strain RIMD 2210633): lpd, Dihydrolipoyl dehydrogenase (O50286)
- Zymomonas mobilis subsp. mobilis (strain ATCC 31821 / ZM4 / CP4): lpd, Dihydrolipoyl dehydrogenase (P50970)

Literature: PMID:29191460, PMID:15642479, PMID:13471525, PMID:13767908
